Compound: 3,3'-Biflaviolin
KEGG compound C18013
Also called: 3,3',6,6',8,8'-Hexahydroxy-2,2'-binaphthalene-1,1',4,4'-tetraone

Properties:
  Formula: C20H10O10
  Exact mass: 410.0274
  Mol weight: 410.29

Reactions:
  2 Flaviolin + 2 Reduced ferredoxin + 2 H+ + Oxygen <=> 3,3'-Biflaviolin + 2 Oxidized ferredoxin + 2 H2O (R08912, EC 1.14.19.69, 1.14.21.7)

Classification:
  Lipids > PK  Polyketides > PK13 Aromatic polyketides > PK1302 Naphthalenes and naphthoquinones

Cross-references:
  PubChem: 96024233
  ChEBI: 51836
  KNApSAcK: C00049122
  J-GLOBAL: J2.025.753I
